Enzyme: CLK2 (CDC like kinase 2)
Organism: Homo sapiens
Source: iPTMnet

Substrates (phosphorylation sites) (5):
- CLK2 (CDC like kinase 2): S142 (neXtProt); S142 (SIGNOR); S142 (UniProt); PMID 9852100, 20682768, 18669648
- CSNK1D (casein kinase 1 delta): S370 (neXtProt); PMID 17594292
- PAGE4 (PAGE family member 4): S73 (UniProt); S79 (UniProt); S7 (UniProt); S9 (UniProt); T51 (UniProt); T71 (UniProt); T85 (UniProt); T94 (UniProt); PMID 28289210, 26242913, 23186163
- PPP2R5B (protein phosphatase 2 regulatory subunit B'beta): S32 (UniProt); S35 (UniProt); S44 (UniProt); S46 (UniProt); S47 (UniProt); S48 (UniProt); PMID 21329884
- PTPN1 (protein tyrosine phosphatase non-receptor type 1): S242 (HPRD); S243 (HPRD); S50 (HPRD); S242 (neXtProt); S243 (neXtProt); S50 (neXtProt); S50 (SIGNOR); S242 (UniProt); S243 (UniProt); S50 (UniProt); PMID 10480872, 11579209, 18691976
